AMP biosynthesis via salvage pathway in Exiguobacterium sp. (strain ATCC BAA-1283 / AT1b)

Class: Purine metabolism

Sub-pathway: AMP from ADP
Step 1 of 1: Adenylate kinase, gene adk (EAT1b_1612), UniProt C4KZM5, EC 2.7.4.3
  AMP + ATP = 2 ADP [RHEA:12973]
  Location: Cytoplasm
  Function: Catalyzes the reversible transfer of the terminal phosphate group between ATP and AMP. Plays an important role in cellular energy homeostasis and in adenine nucleotide metabolism.
  Evidence for the pathway: by sequence model

Sub-pathway: AMP from adenine
Step 1 of 1: Adenine phosphoribosyltransferase, gene apt (EAT1b_2701), UniProt C4L531, EC 2.4.2.7
  AMP + diphosphate = 5-phospho-alpha-D-ribose 1-diphosphate + adenine [RHEA:16609]
  Location: Cytoplasm
  Function: Catalyzes a salvage reaction resulting in the formation of AMP, that is energically less costly than de novo synthesis.
  Evidence for the pathway: by sequence model
